Subunit: MTERF4
Organism: Homo sapiens

Complexes listed under this subunit:
MTERF4-NSUN4 mitochondiral ribosomal assembly complex: MTERF4 x4, NSUN4 x4 [ComplexPortal, PDB; PMID 34315873, 22949673, 14755292, 34609277; PDB:4fp9, PDB:4fzv]